Curated chemical-gene interactions, Comparative Toxicogenomics Database
Organism: Mus musculus

Effects on cell and tissue processes:
- the compound results in increased DNA catabolic process, endonucleolytic, in Colon (PMID 12160896)
- the compound results in increased DNA catabolic process, endonucleolytic, in Stomach (PMID 12160896)
- the compound results in increased DNA catabolic process, endonucleolytic, in Urinary Bladder (PMID 12160896)
- the compound results in increased DNA catabolic process, endonucleolytic, in Kidney (PMID 12160896)
- the compound results in increased DNA catabolic process, endonucleolytic, in Lung (PMID 12160896)

Compound: ponceau 4R (MeSH C576297)
